MNXR201032: reaction in the MetaNetX namespace

Reaction: (S)-cystathionine ketimine + 2 H(+) + NADPH = (3R,5S)-2,3,5,6,7-pentahydro-1,4-thiazepine-3,5-dicarboxylate + NADP(+)
Mass and charge balanced.
Compounds:
- (S)-cystathionine ketimine (MNXM1129640; chebi:176808), C7H7NO4S, charge -2, SMILES O=C([O-])C1=N[C@H](C(=O)[O-])CCSC1
- H(+) (MNXM1; mnx:PROTON), H, charge 1, SMILES [H+]
- NADPH (MNXM738702; chebi:57783), C21H26N7O17P3, charge -4, SMILES NC(=O)C1=CN([C@@H]2O[C@H](COP(=O)([O-])OP(=O)([O-])OC[C@H]3O[C@@H](N4C=NC5=C4N=CN=C5N)[C@H](OP(=O)([O-])[O-])[C@@H]3O)[C@@H](O)[C@H]2O)C=CC1
- (3R,5S)-2,3,5,6,7-pentahydro-1,4-thiazepine-3,5-dicarboxylate (MNXM1129641; chebi:176810), C7H10NO4S, charge -1, SMILES O=C([O-])[C@@H]1CCSC[C@@H](C(=O)[O-])[NH2+]1
- NADP(+) (MNXM5; chebi:58349), C21H25N7O17P3, charge -3, SMILES NC(=O)C1=CC=C[N+]([C@@H]2O[C@H](COP(=O)([O-])OP(=O)([O-])OC[C@H]3O[C@@H](N4C=NC5=C4N=CN=C5N)[C@H](OP(=O)([O-])[O-])[C@@H]3O)[C@@H](O)[C@H]2O)=C1

The same reaction in each source database:
- Rhea 68036: (S)-cystathionine ketimine + NADPH + 2 H(+) = (3R,5S)-2,3,5,6,7-pentahydro-1,4-thiazepine-3,5-dicarboxylate + NADP(+)
